Pathway figure: Network of gene interactions among genes differentially expressed using STRING
Paper: Induction of PrMADS10 on the lower side of bent pine tree stems: potential role in modifying plant cell wall properties and wood anatomy. Nicolás Cruz, et al. Sci Rep. 2019;9:18981. PMC6908731, F7

Caption: Network of gene interactions among genes differentially expressed using STRING. Genes used in the analysis were previously classified within the phenylpropanoid metabolic pathway and a series of TFs differentially expressed. Each node represents the interaction, described in the literature, between the proteins differentially-expressed in Arabidopsis over-expressing PrMADS10.
